An enzyme

Reaction
- Release of any N-terminal amino acid, including proline and hydroxyproline, but no cleavage of Xaa-Pro-

Name of this enzyme: clostridial aminopeptidase
EC 3.4.11.13
Class: Hydrolases > Acting on peptide bonds (peptidases) > Aminopeptidases
Also called: Clostridium histolyticum aminopeptidase

Comment
- A secreted enzyme from Clostridium histolyticum, requiring Mn2+ or Co2+. In peptidase family M9.

History
- EC 3.4.11.13 created 1978

References
- Kessler E and Yaron A. A novel aminopeptidase from Clostridium histolyticum. Biochem Biophys Res Commun 50:405-12 (1973) PMID:4631895
- Kessler E and Yaron A. An extracellular aminopeptidase from Clostridium histolyticum. Eur J Biochem 63:271-87 (1976) PMID:4318
- Kessler E and Yaron A. Extracellular aminopeptidase from Clostridium histolyticum. Methods Enzymol 45:544-52 (1976) PMID:13266
